# C1a-C6a:*+*-O6a+O6a:C1z-C1z
KEGG reaction class RC01952 (atom-type changes at the reaction centre, the different atoms and the matched atoms)

[Substrate-product pairs]
  Glycyrrhetinate / 11-Oxo-beta-amyrin
  4,4-Dimethyl-5alpha-cholest-7-en-3beta-ol / 3beta-Hydroxy-4beta-methyl-5alpha-cholest-7-ene-4alpha-carboxylate
  14-Demethyllanosterol / 4alpha-Methylzymosterol-4-carboxylate
  ent-Kaurene / Kaur-16-en-18-oic acid
  beta-Amyrin / Oleanolic acid
  24-Methylidenecycloartanol / 3beta-Hydroxy-4beta,14alpha-dimethyl-9beta,19-cyclo-5alpha-ergost-24(24(1))-en-4alpha-carboxylate
  Ferruginol / Pisiferic acid
  Stemod-13(17)-ene / syn-Stemoden-19-oate
  9beta-Pimara-7,15-diene / 9beta-Pimara-7,15-dien-19-oate
  11-Hydroxyferruginol / Carnosic acid
  3beta-Hydroxy-4,4-dimethylsteroid / 3beta-Hydroxy-4alpha-methylsteroid-4beta-carboxylate

[Reactions]
  14-Demethyllanosterol + 6 Ferrocytochrome b5 + 3 Oxygen + 6 H+ <=> 4alpha-Methylzymosterol-4-carboxylate + 6 Ferricytochrome b5 + 4 H2O (R07509)
  9beta-Pimara-7,15-diene + 3 Oxygen + 3 [Reduced NADPH---hemoprotein reductase] <=> 9beta-Pimara-7,15-dien-19-oate + 3 [Oxidized NADPH---hemoprotein reductase] + 4 H2O (R09865)
  Stemod-13(17)-ene + 3 Oxygen + 3 [Reduced NADPH---hemoprotein reductase] <=> syn-Stemoden-19-oate + 3 [Oxidized NADPH---hemoprotein reductase] + 4 H2O (R09921)
  4,4-Dimethyl-5alpha-cholest-7-en-3beta-ol + 6 Ferrocytochrome b5 + 3 Oxygen + 6 H+ <=> 3beta-Hydroxy-4beta-methyl-5alpha-cholest-7-ene-4alpha-carboxylate + 6 Ferricytochrome b5 + 4 H2O (R10057)
  ent-Kaurene + 3 [Reduced NADPH---hemoprotein reductase] + 3 Oxygen <=> Kaur-16-en-18-oic acid + 3 [Oxidized NADPH---hemoprotein reductase] + 4 H2O (R10066)
  11-Oxo-beta-amyrin + 3 Oxygen + 3 [Reduced NADPH---hemoprotein reductase] <=> Glycyrrhetinate + 3 [Oxidized NADPH---hemoprotein reductase] + 4 H2O (R10316)
  beta-Amyrin + 3 Oxygen + 3 [Reduced NADPH---hemoprotein reductase] <=> Oleanolic acid + 3 [Oxidized NADPH---hemoprotein reductase] + 4 H2O (R10924)
  11-Hydroxyferruginol + 3 [Reduced NADPH---hemoprotein reductase] + 3 Oxygen <=> Carnosic acid + 3 [Oxidized NADPH---hemoprotein reductase] + 4 H2O (R11973)
  Ferruginol + 3 [Reduced NADPH---hemoprotein reductase] + 3 Oxygen <=> Pisiferic acid + 3 [Oxidized NADPH---hemoprotein reductase] + 4 H2O (R11989)
  3beta-Hydroxy-4,4-dimethylsteroid + 3 NADH + 3 H+ + 3 Oxygen <=> 3beta-Hydroxy-4alpha-methylsteroid-4beta-carboxylate + 3 NAD+ + 4 H2O (R12360)
  24-Methylidenecycloartanol + 6 Ferrocytochrome b5 + 3 Oxygen + 6 H+ <=> 3beta-Hydroxy-4beta,14alpha-dimethyl-9beta,19-cyclo-5alpha-ergost-24(24(1))-en-4alpha-carboxylate + 6 Ferricytochrome b5 + 4 H2O (R12377)

[Pathways]
  Steroid biosynthesis (rn00100)
  Diterpenoid biosynthesis (rn00904)
  Biosynthesis of various plant secondary metabolites (rn00999)
  Metabolic pathways (rn01100)
  Biosynthesis of secondary metabolites (rn01110)

[Orthologs]
  ent-kaurene oxidase [EC:1.14.14.86] (K04122)
  methylsterol monooxygenase [EC:1.14.18.9] (K07750)
  plant 4,4-dimethylsterol C-4alpha-methyl-monooxygenase [EC:1.14.18.10] (K14423)
  9beta-pimara-7,15-diene oxidase [EC:1.14.14.111] (K16085)
  beta-amyrin 28-monooxygenase [EC:1.14.14.126] (K20667)
  ent-kaurene oxidase [EC:1.14.14.86] (K21292)
  carnosic acid synthase [EC:1.14.14.61] (K22638)
